# proline---tRNA ligase
EC 6.1.1.15
Class: Ligases > Forming carbon-oxygen bonds > Ligases forming aminoacyl-tRNA and related compounds
Systematic name: L-proline:tRNAPro ligase (AMP-forming)
Also called: prolyl-tRNA synthetase; prolyl-transferRNA synthetase; prolyl-transfer ribonucleate synthetase; proline translase; prolyl-transfer ribonucleic acid synthetase; prolyl-s-RNA synthetase; prolinyl-tRNA ligase

## Reaction
- ATP + L-proline + tRNAPro = AMP + diphosphate + L-prolyl-tRNAPro

## Reactions in KEGG
- ATP + L-Proline + tRNA(Pro) <=> AMP + Diphosphate + L-Prolyl-tRNA(Pro) (R03661)

## Substrates
- ATP; L-proline; tRNA(Pro)

## Products
- AMP; diphosphate; L-prolyl-tRNA(Pro)

## Pathways
- Aminoacyl-tRNA biosynthesis (map00970)

## Orthologs
- prolyl-tRNA synthetase (PARS, proS, K01881): human PARS2; budding yeast AIM10, YHR020W; Arabidopsis AT3G62120, AT5G10880, OVA6; E. coli proS
- bifunctional glutamyl/prolyl-tRNA synthetase (EPRS, K14163): human EPRS1

## History
- EC 6.1.1.15 created 1972

## References
- NORTON SJ. PURIFICATION AND PROPERTIES OF THE PROLYL RNA SYNTHETASE OF ESCHERICHIA COLI. Arch Biochem Biophys 106:147-52 (1964) PMID:14217147
- Peterson PJ and Fowden L. Purification, properties and comparative specificities of the enzyme prolyl-transfer ribonucleic acid synthetase from Phaseolus aureus and Polygonatum multiflorum. Biochem J 97:112-24 (1965) PMID:16749091
